Uric Acid
Homo sapiens, Comparative Toxicogenomics Database, MeSH D014527

Uric Acid results in increased expression of protein:
- CASP1, MYD88, NLRP3, PYCARD, TLR4 (PMID 25499818)
- AGT, EDN1 (PMID 25493383)
- KHK, SORD (PMID 30651350)
- SLC22A12, SLC2A6 (PMID 35687986)

Uric Acid results in increased expression of mRNA:
- AGT, EDN1 (PMID 25493383)
- ALPK1, TGFB1 (PMID 27542954)
- AKR1B1 (PMID 30651350)
- MMP9 (PMID 36850003)

Uric Acid results in increased phosphorylation of protein:
- PTK2B, SYK (PMID 29960001)
- AKT1 (PMID 35687986)
- CASP1 (PMID 30842373)
- RELA (PMID 25499818)
- SMAD2 (PMID 36850003)

Uric Acid results in increased secretion of protein:
- CCL2 (PMID 19158351)
- IL1B (PMID 18403674)
- TGFB1 (PMID 27542954)

Uric Acid affects the activity of protein:
- CP, SOD1 (PMID 10949969)

Uric Acid results in decreased expression of mRNA:
- PRKG2 (PMID 27542954)
- SMAD7 (PMID 36850003)

Uric Acid results in increased cleavage of protein:
- CASP1 (PMID 18403674)

Uric Acid results in increased expression of protein modified form:
- CASP1 (PMID 29960001)

Uric Acid affects the localization of protein:
- NFAT5 (PMID 30651350)

Interactions in context:
- A1CF gene SNP affects the abundance of Uric Acid (PMID 23263486)
- ABCC4 protein affects the export of Uric Acid (PMID 15454390)
- Uric Acid inhibits the reaction [ABCC4 protein affects the transport of Methotrexate] (PMID 15454390)
- Resveratrol inhibits the reaction [Uric Acid results in increased expression of AGT mRNA] (PMID 25493383)
- Resveratrol inhibits the reaction [Uric Acid results in increased expression of AGT protein] (PMID 25493383)
- acetovanillone inhibits the reaction [Uric Acid results in increased expression of AKR1B1 mRNA] (PMID 30651350)
- honokiol inhibits the reaction [Uric Acid results in increased phosphorylation of AKT1 protein] (PMID 35687986)
- nuciferine analog inhibits the reaction [Uric Acid results in increased phosphorylation of AKT1 protein] (PMID 35687986)
- Uric Acid affects the reaction [ALAD polymorphism affects the susceptibility to Lead] (PMID 16263504)
- ALDH16A1 gene SNP affects the abundance of Uric Acid (PMID 21983786)
- ALPK1 protein promotes the reaction [Uric Acid results in increased secretion of TGFB1 protein] (PMID 27542954)
- ALPK1 protein results in increased susceptibility to Uric Acid (PMID 27542954)
- AQP1 mRNA affects the reaction [Uric Acid results in increased secretion of IL1B protein] (PMID 21051542)
- AQP9 mRNA affects the reaction [Uric Acid results in increased secretion of IL1B protein] (PMID 21051542)
- Uric Acid inhibits the reaction [Tobacco Smoke Pollution analog results in increased expression of ATF4 mRNA] (PMID 21703327)
- ATXN2 gene SNP affects the abundance of Uric Acid (PMID 23263486)
- B3GNT4 gene SNP affects the abundance of Uric Acid (PMID 23263486)
- BAZ1B gene SNP affects the abundance of Uric Acid (PMID 23263486)
- Apigenin inhibits the reaction [Uric Acid results in increased expression of and results in increased cleavage of and results in increased secretion of CASP1 protein modified form] (PMID 29960001)
- CASP1 protein affects the reaction [Uric Acid results in increased secretion of IL1B protein] (PMID 18403674)
- [Lipopolysaccharides co-treated with Uric Acid] results in increased cleavage of CASP1 protein (PMID 18604214)
- NLRP3 protein affects the reaction [Uric Acid results in increased cleavage of CASP1 protein] (PMID 18403674)
- nuciferine inhibits the reaction [Uric Acid results in increased expression of CASP1 protein] (PMID 25499818)
- Allopurinol inhibits the reaction [[Fructose co-treated with Uric Acid] results in increased secretion of CCL2 protein] (PMID 19158351)
- [Fructose co-treated with Uric Acid] results in increased secretion of CCL2 protein (PMID 19158351)
- Uric Acid inhibits the reaction [Tobacco Smoke Pollution analog results in increased expression of DDIT3 mRNA] (PMID 21703327)
- Resveratrol inhibits the reaction [Uric Acid results in increased expression of EDN1 mRNA] (PMID 25493383)
- Resveratrol inhibits the reaction [Uric Acid results in increased expression of EDN1 protein] (PMID 25493383)
- GSTT1 protein polymorphism affects the abundance of Uric Acid (PMID 23747713)
- HLF gene SNP affects the abundance of Uric Acid (PMID 23263486)
- HNF4G gene SNP affects the abundance of Uric Acid (PMID 23263486)
- IGF1R gene SNP affects the abundance of Uric Acid (PMID 23263486)
- 2-(5-benzo(1,3)dioxol-5-yl-2-tert-butyl-3H-imidazol-4-yl)-6-methylpyridine hydrochloride inhibits the reaction [Uric Acid promotes the reaction [Lipopolysaccharides results in increased secretion of IL1B protein]] (PMID 36850003)
- Acetylcysteine inhibits the reaction [Uric Acid results in increased secretion of IL1B protein] (PMID 18403674)
- Ammonium Chloride inhibits the reaction [Uric Acid results in increased secretion of IL1B protein] (PMID 21051542)
- Apigenin inhibits the reaction [Uric Acid results in increased expression of and results in increased cleavage of and results in increased secretion of IL1B protein] (PMID 29960001)
- Chloroquine inhibits the reaction [Uric Acid results in increased secretion of IL1B protein] (PMID 21051542)
- Cytochalasin D inhibits the reaction [[Lipopolysaccharides co-treated with Uric Acid] results in increased cleavage of and results in increased secretion of IL1B protein] (PMID 18604214)
- Cytochalasin D inhibits the reaction [Uric Acid results in increased secretion of IL1B protein] (PMID 18403674)
- diphenyleneiodonium inhibits the reaction [Uric Acid results in increased secretion of IL1B protein] (PMID 18403674)
- flavone analog inhibits the reaction [Uric Acid results in increased cleavage of and results in increased secretion of IL1B protein] (PMID 29960001)
- latrunculin A inhibits the reaction [Uric Acid results in increased secretion of IL1B protein] (PMID 18403674)
- [Lipopolysaccharides co-treated with Uric Acid] results in increased cleavage of and results in increased secretion of IL1B protein (PMID 18604214)
- [Lipopolysaccharides co-treated with Uric Acid] results in increased expression of IL1B protein (PMID 26296894)
- Mercuric Chloride inhibits the reaction [Uric Acid results in increased secretion of IL1B protein] (PMID 21051542)
- N4-(2,2-dimethyl-3-oxo-4H-pyrid(1,4)oxazin-6-yl)-5-fluoro-N2-(3,4,5-trimethoxyphenyl)-2,4-pyrimidinediamine inhibits the reaction [Uric Acid results in increased cleavage of and results in increased secretion of IL1B protein] (PMID 29960001)
- NLRP3 protein affects the reaction [Uric Acid results in increased secretion of IL1B protein] (PMID 18403674)
- nuciferine inhibits the reaction [Uric Acid results in increased secretion of IL1B protein] (PMID 25499818)
- Phloretin inhibits the reaction [Uric Acid results in increased secretion of IL1B protein] (PMID 21051542)
- PYCARD protein affects the reaction [Uric Acid results in increased secretion of IL1B protein] (PMID 18403674)
- TGFBR2 protein affects the reaction [Uric Acid promotes the reaction [Lipopolysaccharides results in increased secretion of IL1B protein]] (PMID 36850003)
- tyrosyl-valyl-alanyl-aspartic acid fluoromethyl ketone analog inhibits the reaction [Uric Acid results in increased cleavage of and results in increased secretion of IL1B protein] (PMID 29960001)
- [Uric Acid co-treated with TGFB1 protein] promotes the reaction [Lipopolysaccharides results in increased secretion of IL1B protein] (PMID 36850003)
- Uric Acid promotes the reaction [Lipopolysaccharides results in increased secretion of IL1B protein] (PMID 36850003)
- Uric Acid results in increased expression of and results in increased cleavage of and results in increased secretion of IL1B protein (PMID 29960001)
- 2-(5-benzo(1,3)dioxol-5-yl-2-tert-butyl-3H-imidazol-4-yl)-6-methylpyridine hydrochloride inhibits the reaction [Uric Acid inhibits the reaction [Lipopolysaccharides results in increased secretion of IL1RN protein]] (PMID 36850003)
- TGFBR2 protein affects the reaction [Uric Acid inhibits the reaction [Lipopolysaccharides results in increased secretion of IL1RN protein]] (PMID 36850003)
- Uric Acid inhibits the reaction [Lipopolysaccharides results in increased secretion of IL1RN protein] (PMID 36850003)
- [Uric Acid co-treated with TGFB1 protein] promotes the reaction [Lipopolysaccharides results in increased secretion of IL6 protein] (PMID 36850003)
- INHBB gene SNP affects the abundance of Uric Acid (PMID 23263486)
- Uric Acid inhibits the reaction [Ethanol results in increased expression of and affects the localization of ITPR1 protein] (PMID 17241155)
- MAF gene SNP affects the abundance of Uric Acid (PMID 23263486)
- nuciferine inhibits the reaction [Uric Acid results in increased expression of MYD88 protein] (PMID 25499818)
- NFAT5 gene SNP affects the abundance of Uric Acid (PMID 23263486)
- nuciferine inhibits the reaction [Uric Acid results in increased expression of NLRP3 protein] (PMID 25499818)
- [Uric Acid co-treated with Lipopolysaccharides] results in increased activity of NLRP3 protein (PMID 18604214)
- Uric Acid inhibits the reaction [sodium arsenite inhibits the reaction [PARP1 protein binds to Zinc]] (PMID 31152818)
- Uric Acid inhibits the reaction [sodium arsenite results in decreased activity of and results in increased nitrosation of PARP1 protein] (PMID 31152818)
- PON1 protein polymorphism affects the abundance of Uric Acid (PMID 23747713)
- PRKAG2 gene SNP affects the abundance of Uric Acid (PMID 23263486)
- Apigenin inhibits the reaction [Uric Acid results in increased phosphorylation of PTK2B protein] (PMID 29960001)
- Apigenin inhibits the reaction [Uric Acid promotes the reaction [PYCARD protein binds to PYCARD protein]] (PMID 29960001)
- kaempferol inhibits the reaction [Uric Acid promotes the reaction [PYCARD protein binds to PYCARD protein]] (PMID 29960001)
- nuciferine inhibits the reaction [Uric Acid results in increased expression of PYCARD protein] (PMID 25499818)
- Uric Acid promotes the reaction [PYCARD protein binds to PYCARD protein] (PMID 29960001)
- nuciferine inhibits the reaction [Uric Acid results in increased phosphorylation of RELA protein] (PMID 25499818)
- SFMBT1 gene SNP affects the abundance of Uric Acid (PMID 23263486)
- SLC17A3 gene SNP affects the transport of Uric Acid (PMID 21282933)
- Uric Acid inhibits the reaction [SLC22A11 protein results in increased uptake of estrone sulfate] (PMID 16135657)
- 6-hydroxybenzbromarone inhibits the reaction [SLC22A12 protein results in increased uptake of Uric Acid] (PMID 21272127)
- benzarone inhibits the reaction [SLC22A12 protein results in increased uptake of Uric Acid] (PMID 21272127)
- Benzbromarone inhibits the reaction [SLC22A12 protein results in increased uptake of Uric Acid] (PMID 21272127)
- [Chlorine co-treated with perfluorodecanoic acid] inhibits the reaction [SLC22A12 protein results in increased import of Uric Acid] (PMID 20639259)
- [Chlorine co-treated with perfluoro-n-heptanoic acid] inhibits the reaction [SLC22A12 protein results in increased import of Uric Acid] (PMID 20639259)
- [Chlorine co-treated with perfluoro-n-nonanoic acid] inhibits the reaction [SLC22A12 protein results in increased import of Uric Acid] (PMID 20639259)
- [Chlorine co-treated with perfluorooctanoic acid] inhibits the reaction [SLC22A12 protein results in increased import of Uric Acid] (PMID 20639259)
- Chlorine inhibits the reaction [SLC22A12 protein results in increased import of Uric Acid] (PMID 20639259)
- E 3040 inhibits the reaction [SLC22A12 protein results in increased uptake of Uric Acid] (PMID 21272127)
- Enalapril inhibits the reaction [SLC22A12 protein results in increased uptake of Uric Acid] (PMID 21272127)
- honokiol inhibits the reaction [Uric Acid results in increased expression of SLC22A12 protein] (PMID 35687986)
- Indomethacin inhibits the reaction [SLC22A12 protein results in increased uptake of Uric Acid] (PMID 21272127)
- [Losartan results in decreased activity of SLC22A12 protein] which results in decreased abundance of Uric Acid (PMID 18670416)
- nuciferine analog inhibits the reaction [Uric Acid results in increased expression of SLC22A12 protein] (PMID 35687986)
- Phenylbutazone inhibits the reaction [SLC22A12 protein results in increased uptake of Uric Acid] (PMID 21272127)
- Probenecid inhibits the reaction [SLC22A12 protein results in increased uptake of Uric Acid] (PMID 21272127)
- Salicylates inhibits the reaction [SLC22A12 protein results in increased uptake of Uric Acid] (PMID 21272127)
- SLC22A12 protein results in increased import of Uric Acid (PMID 20639259)
- SLC22A12 protein results in increased uptake of Uric Acid (PMID 14694169, 21272127, 21449597)
- Sulfinpyrazone inhibits the reaction [SLC22A12 protein results in increased uptake of Uric Acid] (PMID 21272127)
- Uric Acid inhibits the reaction [SLC22A12 protein results in increased uptake of Oxypurinol] (PMID 16135657)
- 4,4'-Diisothiocyanostilbene-2,2'-Disulfonic Acid inhibits the reaction [SLC22A6 protein affects the transport of Uric Acid] (PMID 12472777)
- Benzbromarone inhibits the reaction [SLC22A6 protein affects the transport of Uric Acid] (PMID 12472777)
- gluconic acid inhibits the reaction [SLC22A6 protein affects the transport of Uric Acid] (PMID 12472777)
- Glutarates promotes the reaction [SLC22A6 protein results in increased uptake of Uric Acid] (PMID 12472777)
- Ketoglutaric Acids inhibits the reaction [SLC22A6 protein affects the transport of Uric Acid] (PMID 12472777)
- p-Aminohippuric Acid inhibits the reaction [SLC22A6 protein results in increased uptake of Uric Acid] (PMID 12472777)
- Probenecid inhibits the reaction [SLC22A6 protein affects the transport of Uric Acid] (PMID 12472777)
- pyrazinoic acid inhibits the reaction [SLC22A6 protein affects the transport of Uric Acid] (PMID 12472777)
- Salicylates inhibits the reaction [SLC22A6 protein affects the transport of Uric Acid] (PMID 12472777)
- SLC22A6 protein results in increased uptake of Uric Acid (PMID 12472777)
- SLC22A8 protein affects the transport of Uric Acid (PMID 11306713)
- honokiol inhibits the reaction [Uric Acid results in increased expression of SLC2A6 protein] (PMID 35687986)
- nuciferine analog inhibits the reaction [Uric Acid results in increased expression of SLC2A6 protein] (PMID 35687986)
- Benzbromarone inhibits the reaction [SLC2A9 protein alternative form results in increased transport of Uric Acid] (PMID 18842065)
- Fructose promotes the reaction [SLC2A9 protein alternative form results in increased transport of Uric Acid] (PMID 18842065)
- Glucose promotes the reaction [SLC2A9 protein alternative form results in increased transport of Uric Acid] (PMID 18842065)
- SLC2A9 gene polymorphism affects the abundance of Uric Acid (PMID 18327257)
- SLC2A9 intron SNP affects the abundance of Uric Acid (PMID 18327256)
- SLC2A9 protein affects the transport of Uric Acid (PMID 18327257)
- SLC2A9 protein alternative form results in increased transport of Uric Acid (PMID 18842065)
- SLC2A9 protein results in decreased secretion of Uric Acid (PMID 22132990)
- STC1 gene SNP affects the abundance of Uric Acid (PMID 23263486)
- Apigenin inhibits the reaction [Uric Acid results in increased phosphorylation of SYK protein] (PMID 29960001)
- N4-(2,2-dimethyl-3-oxo-4H-pyrid(1,4)oxazin-6-yl)-5-fluoro-N2-(3,4,5-trimethoxyphenyl)-2,4-pyrimidinediamine inhibits the reaction [Uric Acid results in increased phosphorylation of SYK protein] (PMID 29960001)
- nuciferine inhibits the reaction [Uric Acid results in increased expression of TLR4 protein] (PMID 25499818)
- TMEM171 gene SNP affects the abundance of Uric Acid (PMID 23263486)
- TRIM46 gene SNP affects the abundance of Uric Acid (PMID 23263486)
- UBE2Q2 gene SNP affects the abundance of Uric Acid (PMID 23263486)
- UOX protein results in decreased abundance of Uric Acid (PMID 16313266)
- VEGFA gene SNP affects the abundance of Uric Acid (PMID 23263486)
- Fructose promotes the reaction [XDH protein results in increased chemical synthesis of Uric Acid] (PMID 19158351)
- XDH protein results in increased chemical synthesis of Uric Acid (PMID 19158351)

Effects on cell and tissue processes:
- [[Vehicle Emissions results in increased abundance of Air Pollutants] which affects cellular metabolic process] which affects the abundance of Uric Acid, in Lung (PMID 37141245)
- Uric Acid inhibits the reaction [[sodium arsenite affects cellular response to UV] which results in increased abundance of 8-Hydroxy-2'-Deoxyguanosine], in Keratinocytes, Cells, Cultured (PMID 31152818)
- [Glucose co-treated with Uric Acid] results in increased fructose biosynthetic process, in Hep G2 Cells (PMID 30651350)
- [[Glucose co-treated with Uric Acid] results in increased fructose biosynthetic process] which results in increased abundance of Fructose, in Hep G2 Cells (PMID 30651350)
- Uric Acid results in increased fructose biosynthetic process, in Hep G2 Cells, Intracellular Space (PMID 30651350)
- [Uric Acid results in increased fructose biosynthetic process] which results in increased abundance of Fructose, in Hep G2 Cells, Intracellular Space (PMID 30651350)
- nuciferine inhibits the reaction [[Uric Acid results in increased interleukin-1 beta production] which results in increased secretion of IL1B protein], in Kidney Tubules, Proximal, Epithelial Cells, Cell Line (PMID 25499818)
- [Uric Acid results in increased interleukin-1 beta production] which results in increased secretion of IL1B protein, in Kidney Tubules, Proximal, Epithelial Cells, Cell Line (PMID 25499818)
- [Glucose co-treated with Uric Acid] results in increased lipid catabolic process, in Hep G2 Cells (PMID 30651350)
- [[Glucose co-treated with Uric Acid] results in increased lipid catabolic process] which results in increased abundance of Thiobarbituric Acid Reactive Substances, in Hep G2 Cells (PMID 30651350)
- Uric Acid results in increased lipid catabolic process, in Hep G2 Cells (PMID 30651350)
- [Uric Acid results in increased lipid catabolic process] which results in increased abundance of Thiobarbituric Acid Reactive Substances, in Hep G2 Cells (PMID 30651350)
- Uric Acid results in increased lipid droplet formation, in Liver, Cell Line (PMID 37046073)
- Uric Acid inhibits the reaction [Ferric Compounds results in increased membrane lipid catabolic process], in Erythrocytes (PMID 2366755)
- [bisphenol F affects metabolic process] which affects the abundance of Uric Acid, in Colon (PMID 34774955)
- TGFBR2 protein affects the reaction [Uric Acid promotes the reaction [Lipopolysaccharides results in increased positive regulation of cytokine production involved in inflammatory response]], in Monocytes (PMID 36850003)
- Uric Acid promotes the reaction [Lipopolysaccharides results in increased positive regulation of cytokine production involved in inflammatory response], in Monocytes (PMID 36850003)
- [Uric Acid results in increased positive regulation of transforming growth factor beta receptor signaling pathway] which results in increased positive regulation of cytokine production involved in inflammatory response, in Monocytes (PMID 36850003)
- [Androgens results in decreased positive regulation of glomerular filtration] which results in increased abundance of Uric Acid, in Blood (PMID 27234315)
- Apigenin inhibits the reaction [Uric Acid results in increased positive regulation of NLRP3 inflammasome complex assembly], in THP-1 Cells (PMID 29960001)
- Uric Acid results in increased positive regulation of NLRP3 inflammasome complex assembly, in THP-1 Cells (PMID 29960001)
- Apigenin inhibits the reaction [[Uric Acid promotes the reaction [PYCARD protein binds to PYCARD protein]] which results in increased positive regulation of protein homooligomerization], in THP-1 Cells (PMID 29960001)
- kaempferol inhibits the reaction [[Uric Acid promotes the reaction [PYCARD protein binds to PYCARD protein]] which results in increased positive regulation of protein homooligomerization], in THP-1 Cells (PMID 29960001)
- [Uric Acid promotes the reaction [PYCARD protein binds to PYCARD protein]] which results in increased positive regulation of protein homooligomerization, in THP-1 Cells (PMID 29960001)
- Uric Acid affects protein import into nucleus, in Hep G2 Cells (PMID 30651350)
- [Uric Acid affects protein import into nucleus] which results in increased import of NFAT5 protein, in Hep G2 Cells (PMID 30651350)
- [Glucose co-treated with Uric Acid] results in increased sorbitol biosynthetic process, in Hep G2 Cells (PMID 30651350)
- [[Glucose co-treated with Uric Acid] results in increased sorbitol biosynthetic process] which results in increased abundance of Sorbitol, in Hep G2 Cells (PMID 30651350)
- Uric Acid results in increased sorbitol biosynthetic process, in Hep G2 Cells, Intracellular Space (PMID 30651350)
- [Uric Acid results in increased sorbitol biosynthetic process] which results in increased abundance of Sorbitol, in Hep G2 Cells, Intracellular Space (PMID 30651350)
- Uric Acid promotes the reaction [Glucose results in increased triglyceride biosynthetic process], in Hep G2 Cells, Intracellular Space (PMID 30651350)
- [perfluorooctanoic acid affects urate metabolic process] which results in increased abundance of Uric Acid, in Blood (PMID 36174755)
